Regulon: ManR1 regulon
Species: Shewanella amazonensis SB2B
Database: RegPrecise 3
Biological process: Mannose utilization; Mannosides utilization
Effector: Mannose
Regulator family: LacI
Regulator locus tag: Sama_0565
Regulog: ManR1 - Shewanellaceae
Regulator type: Transcription factor
Regulation mode: repressor
Size: 6 genes in 2 operons
Method: comparative genomics reconstruction; positions are relative to the first gene's start codon

Regulated operons:
- manR1. Site: CAATTGGAACGTTCCAATTT at -103 (score 7.1). Genes: manR1 (Sama_0565): Transcriptional regulator of mannoside utilization, LacI family.
- mnnA1-mnnA2-manP1-manK-manI. Site: AAATTGGAACGTTCCAATTG at -76 (score 7.1). Genes: mnnA1 (Sama_0564): Alpha-1,2-mannosidase; mnnA2 (Sama_0563): Alpha-1,2-mannosidase; manP1 (Sama_0562): Predicted mannose transporter, GGP family; manK (Sama_0561): Fructokinase in mannoside utilization gene cluster (EC 2.7.1.4); manI (Sama_0560): D-mannose isomerase (EC 5.3.1.7).
